Type: protein
Organism: Homo sapiens

Curated causal relations that act on it:
1. DENND3 (DENN domain-containing protein 3) up-regulates the activity of [this protein] as a guanine nucleotide exchange factor.
  Evidence (PMID 25925668; Homo sapiens, HEK-293 cell): ULK-mediated phosphorylation of the guanine nucleotide exchange factor DENND3 at serines 554 and 572 upregulates its GEF activity toward the small GTPase [this protein]. active [this protein] facilitates autophagosome trafficking, thus establishing a crucial role for the ULK/DENND3/[this protein] axis in starvation-induced autophagy.

Regulated entity: RAB12
Identifier: Q6IQ22
Protein name: Ras-related protein Rab-12